Data on one enzyme class from the literature (BRENDA) (part 1 of 2)
Reaction: arsenate + thioredoxin = arsenite + thioredoxin disulfide + H2O
Natural substrates and products in Staphylococcus aureus: arsenate + thioredoxin -> arsenite + thioredoxin disulfide + H2O [Ji 1994]; arsenate + thioredoxin -> arsenite + thioredoxin disulfide + H2O (the enzyme encoded by Staphylococcus aureus arsenic-resistance plasmid pI258 reduces intracellular arsenate to the more toxic arsenite, which is subsequently extruded from the cell) [Messens 1999]; assays are performed with different arsenate concentrations and arsenate reductase concentrations in the presence of 0.42 microM Escherichia coli thioredoxin, 0.14 microM Escherichia coli thioredoxin reductase and 125 microM NADPH [Messens 1999]
Substrates and products in Staphylococcus aureus: arsenate + thioredoxin -> arsenite + thioredoxin disulfide + H2O (glutaredoxin and reduced glutathione does not stimulate arsenate reduction) [Ji 1994]; selenate is a poor substrate [Ji 1994]; arsenate + thioredoxin -> arsenite + thioredoxin disulfide + H2O [Messens 2000, Messens 1999, Messens 2004b, Roos 2006]; arsenate + thioredoxin -> arsenite + thioredoxin disulfide + H2O (the enzyme uses an intramolecular thiol pair (Cys82, Cys89) for the reduction of arsenate) [Messens 1999]; arsenate + thioredoxin -> subsp. aureus RN4220 arsenite + thioredoxin disulfide + H2O [Ji 1992]
Cofactors in Staphylococcus aureus: purified enzyme reduces radioactive arsenate to arsenite when coupled to thioredoxin, thioredoxin reductase, and NADPH. All three protein components, arsenate reductase, thioredoxin, and thioredoxin reductase, are required for arsenate reduction. Glutaredoxin and reduced glutathione do not stimulate arsenate reduction [Ji 1994]; ArsC couples to thioredoxin, thioredoxin reductase, and NADPH to be enzymatically active [Messens 1999]; thioredoxin (interaction between thioredoxin and the enzyme pI258 arsenate reductase. Thioredoxin converts oxidized ArsC back towards its initial reduced state) [Messens 2004b]
Activators (+) in Staphylococcus aureus: mechanism by which potassium and tetrahedral oxyanions affect catalysis within the Trx-coupled family of arsenate reductases [Roos 2006]; dithiothreitol stimulates ArsC-dependent arsenate reduction, but not 2-mercaptoethanol or reduced glutathione Staphylococcus aureus subsp. aureus RN4220 reduction of arsenate to arsenite is dependent on the presence of the arsC gene and the extent of reduction depended also upon the presence of arsB. The arsC-deletion mutant plasmids pGJ106 and pGJ107 confer no more arsenate reduction activity than does the vector plasmid pSK265. Without intact arsB (plasmids pGJ105 and pGJ109) somewhat less arsenite is found Staphylococcus aureus subsp. aureus RN4220 thioredoxin and dithiothreitol are needed for arsenate reduction Staphylococcus aureus subsp. aureus RN4220 [Ji 1992]
Inhibitors (-) in Staphylococcus aureus: antimonite (SbO2-, pH 7.5, 37°C) [Ji 1994]; arsenite (pH 7.5, 37°C) [Ji 1994]; arsenite, tellurite, and antimonite [Sb(III)] are inhibitors for NADPH oxidation; the substrate, arsenate, is not inhibitory at concentrations up to 40 mM [Ji 1994]; tellurite (pH 7.5, 37°C) [Ji 1994]; iodoacetate sulfhydryl inhibitors N-ethylmaleimide -and iodoacetate inhibit arsenate reductase activity by 80% in crude cell-free preparations and by 90% with purified ArsC protein Staphylococcus aureus subsp. aureus RN4220 N-ethylmaleimide sulfhydryl inhibitors N-ethylmaleimide -and iodoacetate inhibit arsenate reductase activity by 80% in crude cell-free preparations and by 90% with purified ArsC protein Staphylococcus aureus subsp. aureus RN4220 [Ji 1992]
Ki in Staphylococcus aureus: 0.0005 mM for tellurite (pH 7.5, 37°C) [Ji 1994]; 0.01 mM for antimonite (pH 7.5, 37°C) [Ji 1994]; 0.5 mM for arsenite (pH 7.5, 37°C) [Ji 1994]
KM in Staphylococcus aureus: NADPH oxidation shows Michaelis-Menten kinetics with a Km of 1 microM AsO43- and an apparent Vmax of 200 nmol/min per mg of protein. At high substrate concentration (above 1 mM AsO43-), a secondary rise in the reaction rate is observed, with a Km of 2 mM and an apparent Vmax of 450 nmol/min per mg of protein [Ji 1994]; for arsenate (pH 7.5, 37°C, at low substrate concentrations the Km-value for arsenate is 0.0008 mM. Above 1 mM arsenate, a second increase in rate with increasing substrate is observed, with an apparent Km of 2 mM arsenate) [Ji 1994]; 0.0008 mM for arsenate (high affinity) [Ji 1994]; 0.000066 mM for arsenate (wild-type) [Messens 1999]; 0.000066 mM for arsenate (pH 7.5, 37°C, wild-type enzyme) [Messens 1999]; 0.000134 mM for arsenate (C15A mutant) [Messens 1999]; 0.000134 mM for arsenate (pH 7.5, 37°C, mutant enzyme C15A) [Messens 1999]; 0.033 mM for thioredoxin [Messens 2004b]; 0.009 mM for arsenate (wild-type Staphylococcus aureus, condition: 150 mM KCl, study about the impact of potassium and the tetrahedral oxyanion sulfate on the steady-state kinetic parameters) [Roos 2006]; 0.022 mM for arsenate (wild-type Staphylococcus aureus, condition: 150 mM NaCl, study about the impact of potassium and the tetrahedral oxyanion sulfate on the steady-state kinetic parameters) [Roos 2006]; 0.061 mM for arsenate (wild-type Staphylococcus aureus, condition: 50 mM Na2SO4, study about the impact of potassium and the tetrahedral oxyanion sulfate on the steady-state kinetic parameters) [Roos 2006]; 0.08 mM for arsenate (H62Q mutant Staphylococcus aureus, condition: 50 mM Na2SO4, study about the impact of potassium and the tetrahedral oxyanion sulfate on the steady-state kinetic parameters) [Roos 2006]; 0.081 mM for arsenate (wild-type Staphylococcus aureus, condition: 50 mM K2SO4, study about the impact of potassium and the tetrahedral oxyanion sulfate on the steady-state kinetic parameters) [Roos 2006]; 0.087 mM for arsenate (H62Q mutant Staphylococcus aureus, condition: 150 mM KCl, study about the impact of potassium and the tetrahedral oxyanion sulfate on the steady-state kinetic parameters) [Roos 2006]; 0.123 mM for arsenate (H62Q mutant Staphylococcus aureus, condition: 150 mM NaCl, study about the impact of potassium and the tetrahedral oxyanion sulfate on the steady-state kinetic parameters) [Roos 2006]; 0.131 mM for arsenate (H62Q mutant Staphylococcus aureus, condition: 50 mM K2SO4, study about the impact of potassium and the tetrahedral oxyanion sulfate on the steady-state kinetic parameters) [Roos 2006]
kcat in Staphylococcus aureus: 0.061 s-1 for arsenate (C15A ArsC mutant, at 2 microM AsO43-) [Messens 1999]; 0.061 s-1 for arsenate (pH 7.5, 37°C, mutant enzyme C15A, at 0.002 mM arsenate) [Messens 1999]; 0.075 s-1 for arsenate (wild-type ArsC, at 2 microM AsO43-) [Messens 1999]; 0.075 s-1 for arsenate (pH 7.5, 37°C, wild-type enzyme, at 0.002 mM arsenate) [Messens 1999]; 0.08 s-1 for arsenate (C15A ArsC mutant, at 10 mM AsO43-) [Messens 1999]; 0.08 s-1 for arsenate (pH 7.5, 37°C, mutant enzyme C15A, at 10 mM arsenate) [Messens 1999]; 0.165 s-1 for arsenate (wild-type ArsC, at 10 mM AsO43-) [Messens 1999]; 0.165 s-1 for arsenate (pH 7.5, 37°C, wild-type enzyme, at 10 mM arsenate) [Messens 1999]; 1.9 s-1 for thioredoxin [Messens 2004b]; 0.58 s-1 for arsenate (wild-type Staphylococcus aureus, condition: 150 mM NaCl, study about the impact of potassium and the tetrahedral oxyanion sulfate on the steady-state kinetic parameters) [Roos 2006]; 0.7 s-1 for arsenate (H62Q mutant Staphylococcus aureus, condition: 150 mM KCl, study about the impact of potassium and the tetrahedral oxyanion sulfate on the steady-state kinetic parameters) [Roos 2006]; 0.75 s-1 for arsenate (H62Q mutant Staphylococcus aureus, condition: 150 mM NaCl, study about the impact of potassium and the tetrahedral oxyanion sulfate on the steady-state kinetic parameters) [Roos 2006]; 0.9 s-1 for arsenate (wild-type Staphylococcus aureus, condition: 150 mM KCl, study about the impact of potassium and the tetrahedral oxyanion sulfate on the steady-state kinetic parameters) [Roos 2006]; 1.98 s-1 for arsenate (H62Q mutant Staphylococcus aureus, condition: 50 mM Na2SO4, study about the impact of potassium and the tetrahedral oxyanion sulfate on the steady-state kinetic parameters) [Roos 2006]; 2.9 s-1 for arsenate (wild-type Staphylococcus aureus, condition: 50 mM Na2SO4, study about the impact of potassium and the tetrahedral oxyanion sulfate on the steady-state kinetic parameters) [Roos 2006]; 3.03 s-1 for arsenate (H62Q mutant Staphylococcus aureus, condition: 50 mM K2SO4, study about the impact of potassium and the tetrahedral oxyanion sulfate on the steady-state kinetic parameters) [Roos 2006]; 3.65 s-1 for arsenate (wild-type Staphylococcus aureus, condition: 50 mM K2SO4, study about the impact of potassium and the tetrahedral oxyanion sulfate on the steady-state kinetic parameters) [Roos 2006]
kcat/KM in Staphylococcus aureus: 441 mM-1 s-1 for arsenate (pH 7.5, 37°C, mutant enzyme C15A, at 0.002 mM arsenate) [Messens 1999]; 455 mM-1 s-1 for arsenate (C15A mutant, 2.6 times lower) [Messens 1999]; 1136 mM-1 s-1 for arsenate (wild-type) [Messens 1999]; 1170 mM-1 s-1 for arsenate (pH 7.5, 37°C, wild-type enzyme, at 0.002 mM arsenate) [Messens 1999]; 57.6 mM-1 s-1 for thioredoxin [Messens 2004b]; 6.1 mM-1 s-1 for arsenate (H62Q mutant Staphylococcus aureus, condition: 150 mM NaCl, study about the impact of potassium and the tetrahedral oxyanion sulfate on the steady-state kinetic parameters) [Roos 2006]; 8.1 mM-1 s-1 for arsenate (H62Q mutant Staphylococcus aureus, condition: 150 mM KCl, study about the impact of potassium and the tetrahedral oxyanion sulfate on the steady-state kinetic parameters) [Roos 2006]; 23.1 mM-1 s-1 for arsenate (H62Q mutant Staphylococcus aureus, condition: 50 mM K2SO4, study about the impact of potassium and the tetrahedral oxyanion sulfate on the steady-state kinetic parameters) [Roos 2006]; 24.8 mM-1 s-1 for arsenate (H62Q mutant Staphylococcus aureus, condition: 50 mM Na2SO4, study about the impact of potassium and the tetrahedral oxyanion sulfate on the steady-state kinetic parameters) [Roos 2006]; 26.4 mM-1 s-1 for arsenate (wild-type Staphylococcus aureus, condition: 150 mM NaCl, study about the impact of potassium and the tetrahedral oxyanion sulfate on the steady-state kinetic parameters) [Roos 2006]; 45.1 mM-1 s-1 for arsenate (wild-type Staphylococcus aureus, condition: 50 mM K2SO4, study about the impact of potassium and the tetrahedral oxyanion sulfate on the steady-state kinetic parameters) [Roos 2006]; 47.5 mM-1 s-1 for arsenate (wild-type Staphylococcus aureus, condition: 50 mM Na2SO4, study about the impact of potassium and the tetrahedral oxyanion sulfate on the steady-state kinetic parameters) [Roos 2006]; 100 mM-1 s-1 for arsenate (wild-type Staphylococcus aureus, condition: 150 mM KCl, study about the impact of potassium and the tetrahedral oxyanion sulfate on the steady-state kinetic parameters) [Roos 2006]
Specific activity in Staphylococcus aureus: 0.2 µmol/min/mg (pH 7.5, 37°C) [Ji 1994]
Function in Staphylococcus aureus: physiological function (the enzyme encoded by Staphylococcus aureus arsenic-resistance plasmid pI258 reduces intracellular arsenate to the more toxic arsenite, which is subsequently extruded from the cell) [Messens 1999]
Localisation in Staphylococcus aureus: cytoplasm subsp. aureus RN4220 [Ji 1992]
Variants in Staphylococcus aureus: C10A (site-directed mutagenesis) [Messens 2000]; C15A (site-directed mutagenesis) [Messens 2000]; C82A (site-directed mutagenesis) [Messens 2000]; C89A (site-directed mutagenesis) [Messens 2000]; C10A (inactive mutant enzyme) [Messens 1999]; C10A (site-directed mutagenesis, mutation of Cys 10, 82, and 89 leads to redox-inactive enzymes) [Messens 1999]; C10S/C15A (double mutation, no enzymatic activity) [Messens 1999]; C10S/C15S (double mutation, no enzymatic activity) [Messens 1999]; C10SC15A (inactive mutant enzyme) [Messens 1999]; C15A (site-directed mutagenesis, only ArsC wild type and ArsC C15A show enzymatic activity) [Messens 1999]; C15A (as compared to wild-type enzyme the affinity is reduced ba a factor of 2) [Messens 1999]; C82A (site-directed mutagenesis, mutation of Cys 10, 82, and 89 leads to redox-inactive enzymes) [Messens 1999]; C82S (inactive mutant enzyme) [Messens 1999]; C82S (site-directed mutagenesis, mutation of Cys 10, 82, and 89 leads to redox-inactive enzymes) [Messens 1999]; C89A (inactive mutant enzyme) [Messens 1999]; C89A (site-directed mutagenesis, mutation of Cys 10, 82, and 89 leads to redox-inactive enzymes) [Messens 1999]; essential cysteinyl residues and redox couple in arsenate reductase are identified by a combination of site-specific mutagenesis and endoprotease-digest mass spectroscopy analysis [Messens 1999]; C10S/C15A/C82S site-directed mutagenesis, triple mutant, structure very similar to that of the reduced form of wild-type ArsC [Messens 2004a]; C10S/C15A/C82S (mutant, determination of the redox potential of the Cys82-Cys89 redox couple, thioredoxin is unable to reduce the Cys10-Cys15 disulfide in oxidized ArsC C82S) [Messens 2004b]; C10S/C15A/C89L (mutant, determination of the redox potential of the Cys82-Cys89 redox couple) [Messens 2004b]; ArsC triple mutants and the Trx C32S mutant formate a ArsC-TrxC32S complex [Messens 2004b]; C10S/C15A (change of the P-loop geometry) [Roos 2006]; H62Q (change of the P-loop geometry) [Roos 2006]; H62Q/N33K (site directed mutagenesis) [Roos 2006]; H62Q/N33K/E30D/G31E (site directed mutagenesis) [Roos 2006]; commonly occurring mutation of a histidine (H62), located about 6 A from the potassium-binding site in Sa_ArsC, to a glutamine uncouples the kinetic dependency on potassium. Mutations within the Trx-coupled family of arsenate reductases lead to subtly different ion-dependent kinetic features [Roos 2006]
Subunits in Staphylococcus aureus: x * 14436, protein with a loss of the first three amino acid residues from part of the arsenate reductase may have occurred intracellularly or extracellularly during the purification process, mass spectral analysis [Ji 1994]; x * 14810, full length enzyme, mass spectral analysis [Ji 1994]; monomer [Ji 1994]; x * 14400, SDS-PAGE [Messens 1999]
Molecular weight in Staphylococcus aureus: 14436 Da (x * 14436, protein with a loss of the first three amino acid residues from part of the arsenate reductase may have occurred intracellularly or extracellularly during the purification process, mass spectral analysis) [Ji 1994]; 14440 Da (calculated from amino acid sequence) [Ji 1994]; 14500 Da (electrospray mass spectrometry shows two molecular masses of 14810.5 and 14436.0 Da, suggesting that 70% of the purified protein lacks the N-terminal three amino acids) [Ji 1994]; 14810 Da (x * 14810, full length enzyme, mass spectral analysis) [Ji 1994]; 14400 Da [Messens 2000]; 14810 Da (calculated, reduced form) [Messens 2000]; 14400 Da (gel filtration) [Messens 1999]; 21000 Da (gel filtration) [Messens 1999]; 15030 calculated, SDS-PAGE [Messens 2004a]; 14800 Da (reduced C82S mutant) [Messens 2004b]; 14810 Da (reducted wild-type) [Messens 2004b]; 14820 Da (reduced C89L mutant) [Messens 2004b]
pH optimum in Staphylococcus aureus: 7.5 (assay at) [Ji 1994, Messens 1999]; 8 (assay at) [Messens 2000]
Temperature optimum in Staphylococcus aureus: 37 °C (assay at) [Ji 1994, Messens 1999]; 37 assay at subsp. aureus RN4220 [Ji 1992]
pI in Staphylococcus aureus: 4.9 (calculated) [Messens 2000]
pH stability in Staphylococcus aureus: 7 9.5 ArsC arsenate reductase activity is decreased >80% at pH 6.3 but is stable in the pH range 7.0-9.5 subsp. aureus RN4220 [Ji 1992]
Crystal structure in Staphylococcus aureus: triple mutant, hanging-drop vapour diffusion method [Messens 2004a]; x-ray structures of the mutants [Roos 2006]
Cloning in Staphylococcus aureus: overproduced in Escherichia coli [Ji 1994, Messens 2000]; expressed in Escherichia coli [Messens 1999, Roos 2006]; expression in Escherichia coli. Wild-type enzyme and the Cys mutants (C15A, C10A, C82A, C82S, C89A, C10SC15S, C10SC15A) are expressed in Escherichia coli. Wild-type enzyme, mutant enzyme C15A, mutant enzyme C10A, mutant enzyme C82S, mutant enzyme C89A, and mutant enzyme C10SC15A are expressed soluble and with high yields. Mutant enzyme C82A is found in inclusion bodies, and the double mutant C10S/C15S is not expressed [Messens 1999]; mutant is expressed in Escherichia coli [Messens 2004a]; C10S/C15A/C89L mutant and C10S/C15A/C82S mutant expressed in Escherichia coli [Messens 2004b]; overproduced in Escherichia coli K38(pGP1-2) subsp. aureus RN4220 [Ji 1992]
Purification in Staphylococcus aureus: gel filtration, SDS-PAGE [Ji 1994]; ion-exchange chromatography [Messens 2000]; wild-type ArsC and the Cys mutants, gel filtration more than 97% pure [Messens 1999]; mutant is purified on Ni2+-NTA Superflow [Messens 2004a]; C10S/C15A/C89L mutant and C10S/C15A/C82S mutant purified by Ni2+-NTA Superflow [Messens 2004b]; by fast protein liquid chromatography subsp. aureus RN4220 [Ji 1992]
Temperature Stability [°C] in Staphylococcus aureus: 80 heat-stable, surviving 2 min heating at 80°C subsp. aureus RN4220 [Ji 1992]
pH Range in Staphylococcus aureus: 7 9.5 ArsC arsenate reductase activity is decreased >80% at pH 6.3 but is stable in the pH range 7.0-9.5 subsp. aureus RN4220 [Ji 1992]
Substrates and products in Bacillus subtilis: arsenate + thioredoxin -> arsenite + thioredoxin disulfide + H2O [Roos 2006]
Cofactors in Bacillus subtilis: thioredoxin [Li 2007]
Activators (+) in Bacillus subtilis: mechanism by which potassium and tetrahedral oxyanions affect catalysis within the Trx-coupled family of arsenate reductases [Roos 2006]
KM in Bacillus subtilis: 0.047 mM for arsenate (wild-type Bacillus subtilis, condition: 50 mM K2SO4, study about the impact of potassium and the tetrahedral oxyanion sulfate on the steady-state kinetic parameters) [Roos 2006]; 0.054 mM for arsenate (wild-type Bacillus subtilis, condition: 150 mM KCl, study about the impact of potassium and the tetrahedral oxyanion sulfate on the steady-state kinetic parameters) [Roos 2006]; 0.058 mM for arsenate (wild-type Bacillus subtilis, condition: 150 mM NaCl, study about the impact of potassium and the tetrahedral oxyanion sulfate on the steady-state kinetic parameters) [Roos 2006]; 0.064 mM for arsenate (wild-type Bacillus subtilis, condition: 50 mM Na2SO4, study about the impact of potassium and the tetrahedral oxyanion sulfate on the steady-state kinetic parameters) [Roos 2006]
kcat in Bacillus subtilis: 1.3 s-1 for arsenate (wild-type Bacillus subtilis, condition: 150 mM NaCl, study about the impact of potassium and the tetrahedral oxyanion sulfate on the steady-state kinetic parameters) [Roos 2006]; 1.6 s-1 for arsenate (wild-type Bacillus subtilis, condition: 150 mM KCl, study about the impact of potassium and the tetrahedral oxyanion sulfate on the steady-state kinetic parameters) [Roos 2006]; 1.6 s-1 for arsenate (wild-type Bacillus subtilis, condition: 50 mM K2SO4, study about the impact of potassium and the tetrahedral oxyanion sulfate on the steady-state kinetic parameters) [Roos 2006]; 2 s-1 for arsenate (wild-type Bacillus subtilis, condition: 50 mM Na2SO4, study about the impact of potassium and the tetrahedral oxyanion sulfate on the steady-state kinetic parameters) [Roos 2006]
kcat/KM in Bacillus subtilis: 22.4 mM-1 s-1 for arsenate (wild-type Bacillus subtilis, condition: 150 mM NaCl, study about the impact of potassium and the tetrahedral oxyanion sulfate on the steady-state kinetic parameters) [Roos 2006]; 29.6 mM-1 s-1 for arsenate (wild-type Bacillus subtilis, condition: 150 mM KCl, study about the impact of potassium and the tetrahedral oxyanion sulfate on the steady-state kinetic parameters) [Roos 2006]; 31.3 mM-1 s-1 for arsenate (wild-type Bacillus subtilis, condition: 50 mM Na2SO4, study about the impact of potassium and the tetrahedral oxyanion sulfate on the steady-state kinetic parameters) [Roos 2006]; 34 mM-1 s-1 for arsenate (wild-type Bacillus subtilis, condition: 50 mM K2SO4, study about the impact of potassium and the tetrahedral oxyanion sulfate on the steady-state kinetic parameters) [Roos 2006]
Variants in Bacillus subtilis: C10S/C15A/C82S (mutant in complex with the thioredoxin C32S mutant. Solve the structure of the Trx-ArsC complex by NMR spectroscopy) [Li 2007]; K33D (site directed mutagenesis) [Roos 2006]; K33N (site directed mutagenesis) [Roos 2006]; commonly occurring mutation of a histidine (H62), located about 6 A from the potassium-binding site in Sa_ArsC, to a glutamine uncouples the kinetic dependency on potassium. Mutations within the Trx-coupled family of arsenate reductases lead to subtly different ion-dependent kinetic features [Roos 2006]
Crystal structure in Bacillus subtilis: x-ray structures of the mutants [Roos 2006]
Cloning in Bacillus subtilis: mutant expressed in Escherichia coli [Li 2007]; expressed in Escherichia coli [Roos 2006]
Substrates and products in Oleidesulfovibrio alaskensis: arsenate + thioredoxin -> arsenite + thioredoxin disulfide + H2O [Nunes 2014]
Cofactors in Oleidesulfovibrio alaskensis: thioredoxin [Nunes 2014]
Metals and ions in Oleidesulfovibrio alaskensis: K+ (nonspecific binding) [Nunes 2014]; Na+ (nonspecific binding) [Nunes 2014]
KM in Oleidesulfovibrio alaskensis: 0.006 mM for arsenate (pH 7.6, 37°C, presence of 150 mM KCl) [Nunes 2014]; 0.007 mM for arsenate (pH 7.6, 37°C, presence of 50 mM K2SO4) [Nunes 2014]; 0.008 mM for arsenate (pH 7.6, 37°C, presence of 150 mM NaCl) [Nunes 2014]
kcat in Oleidesulfovibrio alaskensis: 2.1 s-1 for arsenate (pH 7.6, 37°C, presence of 150 mM NaCl) [Nunes 2014]; 2.9 s-1 for arsenate (pH 7.6, 37°C, presence of 50 mM K2SO4) [Nunes 2014]; 3.2 s-1 for arsenate (pH 7.6, 37°C, presence of 150 mM KCl) [Nunes 2014]
kcat/KM in Oleidesulfovibrio alaskensis: 256 mM-1 s-1 for arsenate (pH 7.6, 37°C, presence of 150 mM NaCl) [Nunes 2014]; 409 mM-1 s-1 for arsenate (pH 7.6, 37°C, presence of 50 mM K2SO4) [Nunes 2014]; 531 mM-1 s-1 for arsenate (pH 7.6, 37°C, presence of 150 mM KCl) [Nunes 2014]
Function in Oleidesulfovibrio alaskensis: physiological function (isoform ArsC3 is functional and able to confer arsenate resistance to Escherichia coli) [Nunes 2014]
Subunits in Oleidesulfovibrio alaskensis: monomer (1 * 16010, calculated, 1 * 16000, SDS-PAGE, 1 * 16008, ESI-microTOF) [Nunes 2014]
Molecular weight in Oleidesulfovibrio alaskensis: 16000 Da (1 * 16010, calculated, 1 * 16000, SDS-PAGE, 1 * 16008, ESI-microTOF) [Nunes 2014]; 16008 Da (1 * 16010, calculated, 1 * 16000, SDS-PAGE, 1 * 16008, ESI-microTOF) [Nunes 2014]; 16010 Da (1 * 16010, calculated, 1 * 16000, SDS-PAGE, 1 * 16008, ESI-microTOF) [Nunes 2014]; 20000 Da (gel filtration) [Nunes 2014]
Cloning in Oleidesulfovibrio alaskensis: expression in Escherichia coli [Nunes 2014]
Substrates and products in Corynebacterium glutamicum: arsenate + thioredoxin -> arsenite + thioredoxin disulfide + H2O [Villadangos 2011]
Cofactors in Corynebacterium glutamicum: no cofactor: mycoredoxin [Villadangos 2011]; thioredoxin [Villadangos 2011]
KM in Corynebacterium glutamicum: 0.032 mM for arsenate (wild-type, pH 8.0, 37°C) [Villadangos 2011]; 0.11 mM for arsenate (N-terminally truncated mutant, pH 8.0, 37°C) [Villadangos 2011]
kcat in Corynebacterium glutamicum: 0.09 s-1 for arsenate (wild-type, pH 8.0, 37°C) [Villadangos 2011]; 0.5 s-1 for arsenate (N-terminally truncated mutant, pH 8.0, 37°C) [Villadangos 2011]
kcat/KM in Corynebacterium glutamicum: 0.045 mM-1 s-1 for arsenate (N-terminally truncated mutant, pH 8.0, 37°C) [Villadangos 2011]; 2.9 mM-1 s-1 for arsenate (wild-type, pH 8.0, 37°C) [Villadangos 2011]
Expression in Corynebacterium glutamicum: isooform ArsC1' is constitutively expressed at low levels using its own promoter site. It reduces arsenate to arsenite that can then induce the expression of isoforms ArsC1 and ArsC2 [Villadangos 2011]
Variants in Corynebacterium glutamicum: in mutant lacking N-terminal 78 amino acids, the kinetic parameters are greatly reduced [Villadangos 2011]
Subunits in Corynebacterium glutamicum: dimer (2 * 25360, SDS-PAGE) [Villadangos 2011]; isoform ArsC1' is unique in bearing an N-terminal three-helical bundle that interacts with the active site of the other chain in the dimeric interface [Villadangos 2011]
Molecular weight in Corynebacterium glutamicum: 25360 Da (2 * 25360, SDS-PAGE) [Villadangos 2011]; 60000 Da (gel filtration) [Villadangos 2011]
Crystal structure in Corynebacterium glutamicum: seleno-methionine derivative, to 2.2 A resolution [Villadangos 2011]
Cloning in Corynebacterium glutamicum: expression in Escherichia coli [Villadangos 2011]
Natural substrates and products in Thermus thermophilus: arsenate + thioredoxin -> arsenite + thioredoxin disulfide + H2O [Politi 2016]
Substrates and products in Thermus thermophilus: arsenate + thioredoxin -> arsenite + thioredoxin disulfide + H2O [Del Giudice 2013]; enzyme additionally exhibits weak phosphatase activity [Del Giudice 2013]
Cofactors in Thermus thermophilus: thioredoxin [Del Giudice 2013]
KM in Thermus thermophilus: 0.635 mM for arsenate (pH 7.0, 60°C) [Del Giudice 2013]
kcat in Thermus thermophilus: 0.75 s-1 for arsenate (pH 7.0, 60°C) [Del Giudice 2013]
Expression in Thermus thermophilus: up-regulated (expression is 4fold increased in presence of arsenate in the growth medium) [Del Giudice 2013]
Variants in Thermus thermophilus: C7S (complete loss of activity) [Del Giudice 2013]
Subunits in Thermus thermophilus: monomer (1 * 16957, calculated, 1 * 17000, SDS-PAGE) [Del Giudice 2013]
Molecular weight in Thermus thermophilus: 16957 Da (1 * 16957, calculated, 1 * 17000, SDS-PAGE) [Del Giudice 2013]; 17000 Da (gel filtration) [Del Giudice 2013]
pI in Thermus thermophilus: 6.5 (calculated) [Del Giudice 2013]
Cloning in Thermus thermophilus: expression in Escherichia coli [Del Giudice 2013]
Purification in Thermus thermophilus: recombinant protein [Del Giudice 2013]
Substrates and products in Salinispora tropica: arsenate + thioredoxin -> arsenite + thioredoxin disulfide + H2O [Wu 2010]
Cofactors in Salinispora tropica: thioredoxin [Wu 2010]
KM in Salinispora tropica: 75 mM for arsenate (pH 7.5, temperature not specified in the publication) [Wu 2010]
kcat/KM in Salinispora tropica: 0.21 mM-1 s-1 for arsenate (pH 7.5, temperature not specified in the publication) [Wu 2010]
Function in Salinispora tropica: malfunction (heterologous expression of Strop634 or its separate arsenate reductase domain complements a yeast strain lacking arsenate reductase acr2) [Wu 2010]; malfunction (Salinispora tropica Strop634 deletion strains are highly sensitive to arsenate exposure) [Wu 2010]; physiological function (as a dual functional protein (arsenite channel and arsenate reductase) Strop634 rescues a yeast strain that is highly sensitive to arsenate due to deletion of the ACR2 reductase and all transport proteins for arsenite, ACR3, Fps1, and the vacuolar ABC transporter Ycf1 for arsenite-thiol conjugates) [Wu 2010]; physiological function (confers arsenate resistance in Salinispora tropica) [Wu 2010]
Molecular weight in Salinispora tropica: 47000 Da (Western blot) [Wu 2010]
pH optimum in Salinispora tropica: 7.5 (assay at) [Wu 2010]
Cloning in Salinispora tropica: expressed in Escherichia coli and yeast [Wu 2010]

Enzyme: EC 1.20.4.4: arsenate reductase (thioredoxin).
Class: Oxidoreductases > Acting on phosphorus or arsenic in donors > With disulfide as acceptor
Synonyms: ARS, ArsC, ArsC1, ArsC1', ArsC3, arsenate reductase, Bs_ArsC, pI258 arsenate reductase, plasmid pI258 arsenate reductase, Sa_ArsC, Strop634, thioredoxin-arsenate reductase complex, thioredoxin-coupled arsenate reductase, Trx-coupled arsenate reductase
MetaCyc pathways: arsenate detoxification II
Protein in Staphylococcus aureus: arsC (P0A006) [Ji 1994, Messens 2000, Messens 1999, Messens 2004a, Messens 2004b, Roos 2006]; subsp. aureus RN4220 P0A006 [Ji 1992]
Names used in Staphylococcus aureus: ArsC (ambiguous) [Ji 1994]; ArsC [Ji 1994, Messens 2000, Messens 1999, Messens 2004b]; arsenate reductase [Ji 1994, Messens 2000, Messens 1999]; plasmid pI258 arsenate reductase [Ji 1994]; ArsC complex with thioredoxin [Messens 2004a]; pI258 arsenate reductase [Messens 2004a, Messens 2004b]; Sa_ArsC [Roos 2006]; thioredoxin-coupled arsenate reductase (detoxification enzyme) [Roos 2006]; Trx-coupled arsenate reductase [Roos 2006]; ArsC plasmid p1258 Staphylococcus aureus subsp. aureus RN4220 arsenate reductase Staphylococcus aureus subsp. aureus RN4220 [Ji 1992]
Protein in Bacillus subtilis: arsC (P45947) [Li 2007, Roos 2006]
Names used in Bacillus subtilis: ArsC [Li 2007]; arsenate reductase [Li 2007]; thioredoxin-arsenate reductase complex [Li 2007]; thioredoxin-coupled arsenate reductase [Li 2007]; Bs_ArsC [Roos 2006]; thioredoxin-coupled arsenate reductase (detoxification enzyme) [Roos 2006]; Trx-coupled arsenate reductase [Roos 2006]
Protein in Oleidesulfovibrio alaskensis: studied in [Nunes 2014]
Names used in Oleidesulfovibrio alaskensis: ArsC3 [Nunes 2014]
Protein in Corynebacterium glutamicum: arsC1 (P0DKS5) (enzyme additionally shows low phosphates activity) [Villadangos 2011]
Names used in Corynebacterium glutamicum: ArsC1' [Villadangos 2011]
Protein in Thermus thermophilus: TT_C1502 (Q72HI5) [Del Giudice 2013]; studied in [Politi 2016]
Names used in Thermus thermophilus: ARS [Del Giudice 2013]; ArsC [Politi 2016]
Protein in Salinispora tropica: studied in [Wu 2010]
Names used in Salinispora tropica: arsenate reductase [Wu 2010]; Strop634 (gene name, protein comprises two domains an aquaglyceroporin-derived N-terminal channel-like part fused to a C-terminal enzyme domain with similarity to ArsC arsenate reductase, protein also shows minor phosphotyrosine phosphatase activity) [Wu 2010]

References:
[Ji 1994] Ji, G.; Garber, E.A.E.; Armes, L.G.; Chen, C.M.; Fuchs, J.A.; Silver, S. Arsenate reductase of Staphylococcus aureus plasmid pI258 (1994), Biochemistry, 33, 7294-7299.
[Messens 2000] Messens, J.; Hayburn, G.; Brosens, E.; Laus, G.; Wyns, L. Development of a downstream process for the isolation of Staphylococcus aureus arsenate reductase overproduced in Escherichia coli (2000), J. Chromatogr. B, 737, 167-178.
[Messens 1999] Messens, J.; Hayburn, G.; Desmyter, A.; Laus, G.; Wyns, L. The essential catalytic redox couple in arsenate reductase from Sataphylococcus aureus (1999), Biochemistry, 38, 16857-16865.
[Li 2007] Li, Y.; Hu, Y.; Zhang, X.; Xu, H.; Lescop, E.; Xia, B.; Jin, C. Conformational fluctuations coupled to the thiol-disulfide transfer between thioredoxin and arsenate reductase in Bacillus subtilis (2007), J. Biol. Chem., 282, 11078-11083.
[Messens 2004a] Messens, J.; Van Molle, I.; Vanhaesebrouck, P.; Van Belle, K.; Wahni, K.; Martins, J.C.; Wyns, L.; Loris, R. The structure of a triple mutant of pI258 arsenate reductase from Staphylococcus aureus and its 5-thio-2-nitrobenzoic acid adduct (2004), Acta Crystallogr. Sect. D, 60, 1180-1184.
[Messens 2004b] Messens, J.; Van Molle, I.; Vanhaesebrouck, P.; Limbourg, M.; Van Belle, K.; Wahni, K.; Martins, J.C.; Loris, R.; Wyns, L. How thioredoxin can reduce a buried disulphide bond (2004), J. Mol. Biol., 339, 527-537.
[Roos 2006] Roos, G.; Buts, L.; Van Belle, K.; Brosens, E.; Geerlings, P.; Loris, R.; Wyns, L.; Messens, J. Interplay between ion binding and catalysis in the thioredoxin-coupled arsenate reductase family (2006), J. Mol. Biol., 360, 826-838.
[Ji 1992] Ji, G.; Silver, S. Reduction of arsenate to arsenite by the ArsC protein of the arsenic resistance operon of Staphylococcus aureus plasmid pI258 (1992), Proc. Natl. Acad. Sci. USA, 89, 9474-9478.
[Wu 2010] Wu, B.; Song, J.; Beitz, E. Novel channel enzyme fusion proteins confer arsenate resistance (2010), J. Biol. Chem., 285, 40081-40087.
[Villadangos 2011] Villadangos, A.F.; Van Belle, K.; Wahni, K.; Dufe, V.T.; Freitas, S.; Nur, H.; De Galan, S.; Gil, J.A.; Collet, J.F.; Mateos, L.M.; Messens, J. Corynebacterium glutamicum survives arsenic stress with arsenate reductases coupled to two distinct redox mechanisms (2011), Mol. Microbiol., 82, 998-1014.
[Del Giudice 2013] Del Giudice, I.; Limauro, D.; Pedone, E.; Bartolucci, S.; Fiorentino, G. A novel arsenate reductase from the bacterium Thermus thermophilus HB27: its role in arsenic detoxification (2013), Biochim. Biophys. Acta, 1834, 2071-2079.
[Nunes 2014] Nunes, C.; Bras, J.; Najmudin, S.; Moura, J.; Moura, I.; Carepo, M. ArsC3 from Desulfovibrio alaskensis G20, a cation and sulfate-independent highly efficient arsenate reductase (2014), J. Biol. Inorg. Chem., 19, 1277-1285.
[Politi 2016] Politi, J.; Spadavecchia, J.; Fiorentino, G.; Antonucci, I.; De Stefano, L. Arsenate reductase from Thermus thermophilus conjugated to polyethylene glycol-stabilized gold nanospheres allow trace sensing and speciation of arsenic ions (2016), J. R. Soc. Interface, 13, 20160629 .